EC 3.1.3.34: deoxynucleotide 3'-phosphatase

Reaction catalysed:
- a 2'-deoxyribonucleoside 3'-phosphate + H2O = a 2'-deoxyribonucleoside + phosphate
Other names: 3'-deoxynucleotidase
Comments:
- Also catalyzes the selective removal of 3'-phosphate groups from DNA and oligodeoxyribonucleotides.
- Induced in Escherichia coli by T-even phages.
Class: Hydrolases (EC 3.-.-.-) > Acting on ester bonds (EC 3.1.-.-) > Phosphoric monoester hydrolases (EC 3.1.3.-)
Rhea reactions: a 2'-deoxyribonucleoside 3'-phosphate + H2O = a 2'-deoxyribonucleoside + phosphate (RHEA:10092)
Cofactors recorded on its proteins: Mg(2+) (1)

Swiss-Prot proteins (1 in 1 organisms):
- Enterobacteria phage T4 (Bacteriophage T4): pseT (P06855)
